Akt2: innate immunity interactions
Curated in InnateDB. Organism: Mus musculus.

- Akt2 interacts with Btbd10 (physical association). pull down, fibroblast, kidney, PMID 18160256; affinity chromatography technology, PMID 18160256
- Akt2 interacts with Clip3 (physical association). coimmunoprecipitation, fibroblast, PMID 19139280; affinity chromatography technology, PMID 19139280
- Akt2 interacts with Pak1 (physical association). coimmunoprecipitation, embryonic fibroblast cell line, PMID 17012749
- Akt2 physically interacts with Phb2 (physical interaction). coimmunoprecipitation, skeletal muscle myoblast, myoblast cell line, PMID 17565718
- Cdkn1a interacts with Akt2 (physical association). coimmunoprecipitation, myoblast, myoblast cell line, PMID 16982699
- Sh3rf1 physically interacts with Akt2 (physical interaction). two hybrid, PMID 14504284; gst pull down, kidney cell line, PMID 14504284; unspecified method, PMID 12944902